MNXR186302: poly(ribitol-phosphate) alpha-N-acetylglucosaminyltransferase

Reaction: UDP (MNXM1102128) + (Rib-ol-P)n-[2-(alphaGlcNac)-Rib-ol-P]-Gro-P-Gro-P-ManNAc-GlcNAc-PP-undecaprenol (MNXM743804) = UDP-N-acetyl-alpha-D-glucosamine (MNXM1104529) + (Rib-ol-P)n-(Rib-ol)-P-Gro-P-Gro-P-ManNAc-GlcNAc-PP-undecaprenol (MNXM163999)
Not balanced or not checked.
Compounds:
- UDP (MNXM1102128; chebi:58223), C9H11N2O12P2, charge -3, SMILES O=C1C=CN([C@@H]2O[C@H](COP(=O)([O-])OP(=O)([O-])[O-])[C@@H](O)[C@H]2O)C(=O)N1
- (Rib-ol-P)n-[2-(alphaGlcNac)-Rib-ol-P]-Gro-P-Gro-P-ManNAc-GlcNAc-PP-undecaprenol (MNXM743804; metacycM:CPD-19793), C95H160N3O45P6*, charge -6, SMILES [*]C[C@H](O)[C@H](O)[C@H](O)COP(=O)([O-])OC[C@H](O)[C@H](O)[C@@H](COP(=O)([O-])OC[C@@H](O)COP(=O)([O-])OC[C@@H](O)COP(=O)([O-])O[C@H]1[C@H](O)[C@H](NC(C)=O)[C@H](OC2[C@@H](CO)O[C@H](OP(=O)([O-])OP(=O)([O-])OC/C=C(/C)CC/C=C(/C)CC/C=C(/C)CC/C=C(/C)CC/C=C(/C)CC/C=C(/C)CC/C=C(/C)CC/C=C(/C)CC/C=C(\C)CC/C=C(\C)CCC=C(C)C)[C@H](NC(C)=O)[C@H]2O)O[C@@H]1CO)O[C@H]1O[C@H](CO)[C@@H](O)[C@H](O)[C@H]1NC(C)=O
- UDP-N-acetyl-alpha-D-glucosamine (MNXM1104529; chebi:57705), C17H25N3O17P2, charge -2, SMILES CC(=O)N[C@H]1[C@@H](OP(=O)([O-])OP(=O)([O-])OC[C@H]2O[C@@H](N3C=CC(=O)NC3=O)[C@H](O)[C@@H]2O)O[C@H](CO)[C@@H](O)[C@@H]1O
- (Rib-ol-P)n-(Rib-ol)-P-Gro-P-Gro-P-ManNAc-GlcNAc-PP-undecaprenol (MNXM163999; metacycM:CPD-19303), C87H147N2O40P6*, charge -6, SMILES [*]C[C@H](O)[C@H](O)[C@H](O)COP(=O)([O-])OC[C@H](O)[C@H](O)[C@H](O)COP(=O)([O-])OC[C@@H](O)COP(=O)([O-])OC[C@@H](O)COP(=O)([O-])O[C@H]1[C@H](O)[C@H](NC(C)=O)[C@H](OC2[C@@H](CO)O[C@H](OP(=O)([O-])OP(=O)([O-])OC/C=C(/C)CC/C=C(/C)CC/C=C(/C)CC/C=C(/C)CC/C=C(/C)CC/C=C(/C)CC/C=C(/C)CC/C=C(/C)CC/C=C(\C)CC/C=C(\C)CCC=C(C)C)[C@H](NC(C)=O)[C@H]2O)O[C@@H]1CO
EC numbers: 2.4.1.70 (poly(ribitol-phosphate) alpha-N-acetylglucosaminyltransferase)

The same reaction in each source database:
- ModelSEED rxn45439: UDP-N-acetylglucosamine + CPD-19303 = UDP + CPD-19793
